# PdxR - Thermoanaerobacterales

Organism: Thermoanaerobacterales
Source: RegPrecise 3
Regulator type: Transcription factor
Genomes: Caldicellulosiruptor saccharolyticus DSM 8903 (3 genes); Anaerocellum thermophilum DSM 6725 (3 genes)
Most common sites: CGTATCGATATA-(71)-TGTATCGATACA, TGTATCGATACA-(71)-TATATCGATACG, CGTATCGATATA-(72)-TGTATCGATACA, TGTATCGATACA-(72)-TATATCGATACG

Regulated gene orthologs, most conserved first:
- pdxR (Pyridoxine biosynthesis transcriptional regulator PdxR, GntR family): 2 of 2 genomes (Csac_1035, Athe_1910)
- pdxS (Pyridoxine biosynthesis glutamine amidotransferase, synthase subunit (EC 2.4.2.-)): 2 of 2 genomes (Csac_1036, Athe_1909)
- pdxT (Pyridoxine biosynthesis glutamine amidotransferase, glutaminase subunit (EC 2.4.2.-)): 2 of 2 genomes (Csac_1037, Athe_1908)

Biological process: Pyridoxine biosynthesis
Effector: Pyridoxal-5-phosphate
Regulator family: GntR/MocR
